Pathway figure: Regulation of ultraviolet (UV) exposure on skin photoaging
Paper: Djulis (Chenopodium formosanum) Extract as a Promising Natural Agent Against Skin Aging. Jia-Ling Lyu, et al. Molecules. 2025 Aug;30(15). PMC12348743, F1
Candidate Homo sapiens genes, from OCR of the figure and alias matching: KEAP1, SMAD2, SMAD3, COL1A1, MMP1

Caption: The regulation of ultraviolet (UV) exposure on skin photoaging. UV radiation generates reactive oxygen species (ROS), triggers mitogen-activated protein kinases (MAPK) activation, leading to activator protein-1 (AP-1)-mediated matrix metalloproteinase, such as matrix metalloproteinase (MMP)-1 and MMP-3 upregulation, and then causes collagen degradation. TGF-β/Smad signaling promotes collagen synthesis via COL1A1; however, UV may downregulate this pathway. UV exposure activates NF-κB, leading to the generation of inflammatory cytokines, including interleukin (IL)-6 and IL-8. It triggers nuclear factor erythroid 2-related factor 2 (Nrf2) translocation into the nucleus, providing antioxidant defense. These processes result in oxidative stress, collagen imbalance, inflammation, DNA damage, and cellular senescence, ultimately manifesting as wrinkle formation, skin aging, and even skin cancer
